Ortholog: 7,8-dihydroneopterin 2',3'-cyclic phosphate phosphodiesterase
KEGG ortholog K17487
Symbol: mptB
EC: 3.1.4.56

[Reactions catalysed]
  7,8-Dihydroneopterin 2',3'-cyclic phosphate + H2O <=> Dihydroneopterin phosphate (R10344)
  7,8-Dihydroneopterin 2',3'-cyclic phosphate + H2O <=> 7,8-Dihydroneopterin 2'-phosphate (R10345)

[Pathways]
  Folate biosynthesis (map00790)
  Metabolic pathways (map01100)

[Functional classification]
  Enzymes > 3. Hydrolases > 3.1  Acting on ester bonds > 3.1.4  Phosphoric-diester hydrolases > 3.1.4.56  7,8-dihydroneopterin 2',3'-cyclic phosphate phosphodiesterase

[Cross-references]
  COG: COG3481

[References]
  Mashhadi Z et al. An Fe2+-dependent cyclic phosphodiesterase catalyzes the hydrolysis of 7,8-dihydro-D-neopterin 2',3'-cyclic phosphate in methanopterin biosynthesis. Biochemistry 48:9384-92 (2009) doi:10.1021/bi9010336
